# HC-070
Type: synthetic organic

Targets:
- TRPC4 [TRPC4] (channel blocker, antagonist; pIC50 7.3; human; PMID 29385160)
- TRPC5 [TRPC5] (channel blocker, antagonist; pIC50 8.0; human; PMID 29385160)